STS (Homo sapiens): relations recorded in KEGG
The pairs below are inferred automatically from reactions and complexes. Any citations are for those, not for the pair itself.

STS catalyses a step that follows the step catalysed by ARSA [PMID 1606923, 2562955, 2969800, 10049998, 11886493]; ARSB; DHCR7 [PMID 1606923, 10049998, 15670717]; ENPP1; GALNS [PMID 39554, 1606923, 1755850, 1794986, 1953646, 2111707 and 10 more]; GNS; IDS; LIPA; PAPSS2; SGSH [PMID 1606923, 2969800, 7493035, 8993162, 9405287, 10049998 and 1 more]; SOAT1; SUOX [PMID 1606923, 2969800, 10049998, 11886493, 14729666].
STS catalyses a step that precedes the step catalysed by PAPSS2 [PMID 1606923, 2668275, 2969800, 6957717, 9668121, 10049998 and 3 more].